Reaction: 2-Phospho-4-(cytidine 5'-diphospho)-2-C-methyl-D-erythritol <-> CMP + 2-C-Methyl-D-erythritol 2,4-cyclodiphosphate (SABIO-RK)

Arabidopsis thaliana: 2-C-methyl-D-erythritol 2,4-cyclodiphosphate synthase (EC 4.6.1.12), ISPF (Q9CAK8). Source: Thiazolopyrimidine inhibitors of 2-methylerythritol 2,4-cyclodiphosphate synthase (IspF) from Mycobacterium tuberculosis and Plasmodium falciparum (PMID 20480490).
  2-Phospho-4-(cytidine 5'-diphospho)-2-C-methyl-D-erythritol => 2-C-Methyl-D-erythritol 2,4-cyclodiphosphate + CMP; recombinant; pH 8, 22 °C; Km(2-Phospho-4-(cytidine 5'-diphospho)-2-C-methyl-D-erythritol) 0.000483 M, concentration(unknown compound) 1.667e-06 katal l^-1, kcat 2.5 s^-1
  2-Phospho-4-(cytidine 5'-diphospho)-2-C-methyl-D-erythritol => 2-C-Methyl-D-erythritol 2,4-cyclodiphosphate + CMP; inhibited by Ethyl (2Z)-2-(3,5-dibromo-4-hydroxybenzylidene)-7-methyl-3-oxo-5-(2-thienyl)-2,3-dihydro-5H-[1,3]thiazolo[3,2-a]pyrimidine-6-carboxylate
  2-Phospho-4-(cytidine 5'-diphospho)-2-C-methyl-D-erythritol => CMP + 2-C-Methyl-D-erythritol 2,4-cyclodiphosphate; inhibited by Ethyl (2Z)-2-(3,5-difluoro-4-hydroxybenzylidene)-7-methyl-3-oxo-5-(2-thienyl)-2,3-dihydro-5H-[1,3]thiazolo[3,2-a]pyrimidine-6-carboxylate
  2-Phospho-4-(cytidine 5'-diphospho)-2-C-methyl-D-erythritol => CMP + 2-C-Methyl-D-erythritol 2,4-cyclodiphosphate; inhibited by Ethyl (2Z)-2-(3-bromo-4-hydroxybenzylidene)-7-methyl-3-oxo-5-(2-thienyl)-2,3-dihydro-5H-[1,3]thiazolo[3,2-a]pyrimidine-6-carboxylate
  2-Phospho-4-(cytidine 5'-diphospho)-2-C-methyl-D-erythritol => CMP + 2-C-Methyl-D-erythritol 2,4-cyclodiphosphate; inhibited by Benzyl (2Z)-2-(3,5-dibromo-4-hydroxybenzylidene)-7-methyl-3-oxo-5-(2-thienyl)-2,3-dihydro-5H-[1,3]thiazolo[3,2-a]pyrimidine-6-carboxylate
  2-Phospho-4-(cytidine 5'-diphospho)-2-C-methyl-D-erythritol => CMP + 2-C-Methyl-D-erythritol 2,4-cyclodiphosphate; inhibited by (2Z)-2-(3,5-Dibromo-4-hydroxybenzylidene)-7-methyl-3-oxo-5-(2-thienyl)-2,3-dihydro-5H-[1,3]thiazolo[3,2-a]pyrimidine-6-carboxylic acid
  2-Phospho-4-(cytidine 5'-diphospho)-2-C-methyl-D-erythritol => CMP + 2-C-Methyl-D-erythritol 2,4-cyclodiphosphate; inhibited by Ethyl-(2Z)-5-(1-benzofuran-2-yl)-2-(3,5-dibromo-4-hydroxybenzylidene)-7-methyl-3-oxo-2,3-dihydro-5H-[1,3]thiazolo[3,2-a]pyrimidine-6-carboxylate
  2-Phospho-4-(cytidine 5'-diphospho)-2-C-methyl-D-erythritol => 2-C-Methyl-D-erythritol 2,4-cyclodiphosphate + CMP; inhibited by (S)-Ethyl-(2Z)-5-(1-benzofuran-2-yl)-2-(3,5-dibromo-4-hydroxybenzylidene)-7-methyl-3-oxo-2,3-dihydro-5H-[1,3]thiazolo[3,2-a]pyrimidine-6-carboxylate
  2-Phospho-4-(cytidine 5'-diphospho)-2-C-methyl-D-erythritol => CMP + 2-C-Methyl-D-erythritol 2,4-cyclodiphosphate; inhibited by (R)-Ethyl-(2Z)-5-(1-benzofuran-2-yl)-2-(3,5-dibromo-4-hydroxybenzylidene)-7-methyl-3-oxo-2,3-dihydro-5H-[1,3]thiazolo[3,2-a]pyrimidine-6-carboxylate
  2-Phospho-4-(cytidine 5'-diphospho)-2-C-methyl-D-erythritol => 2-C-Methyl-D-erythritol 2,4-cyclodiphosphate + CMP; inhibited by Ethyl-(2Z)-5-(1-benzofuran-2-yl)-2-(3,5-dichloro-4-hydroxybenzylidene)-7-methyl-3-oxo-2,3-dihydro-5H-[1,3]thiazolo[3,2-a]pyrimidine-6-carboxylate
  2-Phospho-4-(cytidine 5'-diphospho)-2-C-methyl-D-erythritol => 2-C-Methyl-D-erythritol 2,4-cyclodiphosphate + CMP; inhibited by Ethyl-(2Z)-2-(3,5-dibromo-4-hydroxybenzylidene)-5-(4-methoxyphenyl)-7-methyl-3-oxo-2,3-dihydro-5H-[1,3]thiazolo[3,2-a]pyrimidine-6-carboxylate
  2-Phospho-4-(cytidine 5'-diphospho)-2-C-methyl-D-erythritol => 2-C-Methyl-D-erythritol 2,4-cyclodiphosphate + CMP; inhibited by (2Z)-2-(3,5-Dibromo-4-hydroxybenzylidene)-5,7-dimethyl-3-oxo-2,3-dihydro-5H-[1,3]thiazolo[3,2-a]pyrimidine-6-carboxylic acid
Escherichia coli: 2-C-methyl-D-erythritol 2,4-cyclodiphosphate synthase (EC 4.6.1.12), ispF (P62617). Source: Thiazolopyrimidine inhibitors of 2-methylerythritol 2,4-cyclodiphosphate synthase (IspF) from Mycobacterium tuberculosis and Plasmodium falciparum (PMID 20480490).
  2-Phospho-4-(cytidine 5'-diphospho)-2-C-methyl-D-erythritol => CMP + 2-C-Methyl-D-erythritol 2,4-cyclodiphosphate; recombinant; pH 8, 22 °C; kcat 2.7 s^-1, concentration(unknown compound) 1.667e-06 katal l^-1, Km(2-Phospho-4-(cytidine 5'-diphospho)-2-C-methyl-D-erythritol) 0.00041 M
  2-Phospho-4-(cytidine 5'-diphospho)-2-C-methyl-D-erythritol => 2-C-Methyl-D-erythritol 2,4-cyclodiphosphate + CMP; inhibited by Ethyl (2Z)-2-(3,5-dibromo-4-hydroxybenzylidene)-7-methyl-3-oxo-5-(2-thienyl)-2,3-dihydro-5H-[1,3]thiazolo[3,2-a]pyrimidine-6-carboxylate
  2-Phospho-4-(cytidine 5'-diphospho)-2-C-methyl-D-erythritol => CMP + 2-C-Methyl-D-erythritol 2,4-cyclodiphosphate; inhibited by Ethyl (2Z)-2-(3-bromo-4-hydroxybenzylidene)-7-methyl-3-oxo-5-(2-thienyl)-2,3-dihydro-5H-[1,3]thiazolo[3,2-a]pyrimidine-6-carboxylate
  2-Phospho-4-(cytidine 5'-diphospho)-2-C-methyl-D-erythritol => 2-C-Methyl-D-erythritol 2,4-cyclodiphosphate + CMP; inhibited by Benzyl (2Z)-2-(3,5-dibromo-4-hydroxybenzylidene)-7-methyl-3-oxo-5-(2-thienyl)-2,3-dihydro-5H-[1,3]thiazolo[3,2-a]pyrimidine-6-carboxylate
  2-Phospho-4-(cytidine 5'-diphospho)-2-C-methyl-D-erythritol => CMP + 2-C-Methyl-D-erythritol 2,4-cyclodiphosphate; inhibited by (2Z)-2-(3,5-Dibromo-4-hydroxybenzylidene)-7-methyl-3-oxo-5-(2-thienyl)-2,3-dihydro-5H-[1,3]thiazolo[3,2-a]pyrimidine-6-carboxylic acid
  2-Phospho-4-(cytidine 5'-diphospho)-2-C-methyl-D-erythritol => CMP + 2-C-Methyl-D-erythritol 2,4-cyclodiphosphate; inhibited by Ethyl-(2Z)-5-(1-benzofuran-2-yl)-2-(3,5-dibromo-4-hydroxybenzylidene)-7-methyl-3-oxo-2,3-dihydro-5H-[1,3]thiazolo[3,2-a]pyrimidine-6-carboxylate
  2-Phospho-4-(cytidine 5'-diphospho)-2-C-methyl-D-erythritol => CMP + 2-C-Methyl-D-erythritol 2,4-cyclodiphosphate; inhibited by (S)-Ethyl-(2Z)-5-(1-benzofuran-2-yl)-2-(3,5-dibromo-4-hydroxybenzylidene)-7-methyl-3-oxo-2,3-dihydro-5H-[1,3]thiazolo[3,2-a]pyrimidine-6-carboxylate
  2-Phospho-4-(cytidine 5'-diphospho)-2-C-methyl-D-erythritol => CMP + 2-C-Methyl-D-erythritol 2,4-cyclodiphosphate; inhibited by (R)-Ethyl-(2Z)-5-(1-benzofuran-2-yl)-2-(3,5-dibromo-4-hydroxybenzylidene)-7-methyl-3-oxo-2,3-dihydro-5H-[1,3]thiazolo[3,2-a]pyrimidine-6-carboxylate
  2-Phospho-4-(cytidine 5'-diphospho)-2-C-methyl-D-erythritol => 2-C-Methyl-D-erythritol 2,4-cyclodiphosphate + CMP; inhibited by Ethyl-(2Z)-5-(1-benzofuran-2-yl)-2-(3,5-dichloro-4-hydroxybenzylidene)-7-methyl-3-oxo-2,3-dihydro-5H-[1,3]thiazolo[3,2-a]pyrimidine-6-carboxylate
  2-Phospho-4-(cytidine 5'-diphospho)-2-C-methyl-D-erythritol => 2-C-Methyl-D-erythritol 2,4-cyclodiphosphate + CMP; inhibited by Ethyl-(2Z)-2-(3,5-dibromo-4-hydroxybenzylidene)-5-(4-methoxyphenyl)-7-methyl-3-oxo-2,3-dihydro-5H-[1,3]thiazolo[3,2-a]pyrimidine-6-carboxylate
  2-Phospho-4-(cytidine 5'-diphospho)-2-C-methyl-D-erythritol => 2-C-Methyl-D-erythritol 2,4-cyclodiphosphate + CMP; inhibited by (2Z)-2-(3,5-Dibromo-4-hydroxybenzylidene)-5,7-dimethyl-3-oxo-2,3-dihydro-5H-[1,3]thiazolo[3,2-a]pyrimidine-6-carboxylic acid
Mycobacterium tuberculosis: 2-C-methyl-D-erythritol 2,4-cyclodiphosphate synthase (EC 4.6.1.12), ispF (P9WKG5). Source: Synthesis of 4-diphosphocytidyl-2-C-methyl-D-erythritol 2-phosphate and kinetic studies of Mycobacterium tuberculosis IspF, a potential drug target (PMID 20189102).
  2-Phospho-4-(cytidine 5'-diphospho)-2-C-methyl-D-erythritol => 2-C-Methyl-D-erythritol 2,4-cyclodiphosphate + CMP; recombinant; pH 8, 37 °C; Vmax 8.16e-08 mol/s, kcat 0.0073 s^-1, kcat/Km(2-Phospho-4-(cytidine 5'-diphospho)-2-C-methyl-D-erythritol) 9 M^-1 s^-1, concentration(2-Phospho-4-(cytidine 5'-diphospho)-2-C-methyl-D-erythritol) 0 to 0.0006 M, concentration(unknown compound) 2.252e-06 M, Km(2-Phospho-4-(cytidine 5'-diphospho)-2-C-methyl-D-erythritol) 8.11e-05 M
Mycobacterium tuberculosis: 2-C-methyl-D-erythritol 2,4-cyclodiphosphate synthase (EC 4.6.1.12), ispF (P9WKG5). Source: Thiazolopyrimidine inhibitors of 2-methylerythritol 2,4-cyclodiphosphate synthase (IspF) from Mycobacterium tuberculosis and Plasmodium falciparum (PMID 20480490).
  2-Phospho-4-(cytidine 5'-diphospho)-2-C-methyl-D-erythritol => CMP + 2-C-Methyl-D-erythritol 2,4-cyclodiphosphate; recombinant; pH 8, 22 °C; kcat 1.8 s^-1, Km(2-Phospho-4-(cytidine 5'-diphospho)-2-C-methyl-D-erythritol) 0.002 M, concentration(unknown compound) 1.667e-06 katal l^-1
  2-Phospho-4-(cytidine 5'-diphospho)-2-C-methyl-D-erythritol => 2-C-Methyl-D-erythritol 2,4-cyclodiphosphate + CMP; inhibited by Ethyl (2Z)-2-(3,5-dibromo-4-hydroxybenzylidene)-7-methyl-3-oxo-5-(2-thienyl)-2,3-dihydro-5H-[1,3]thiazolo[3,2-a]pyrimidine-6-carboxylate
  2-Phospho-4-(cytidine 5'-diphospho)-2-C-methyl-D-erythritol => CMP + 2-C-Methyl-D-erythritol 2,4-cyclodiphosphate; inhibited by Ethyl (2Z)-2-(3,5-difluoro-4-hydroxybenzylidene)-7-methyl-3-oxo-5-(2-thienyl)-2,3-dihydro-5H-[1,3]thiazolo[3,2-a]pyrimidine-6-carboxylate
  2-Phospho-4-(cytidine 5'-diphospho)-2-C-methyl-D-erythritol => 2-C-Methyl-D-erythritol 2,4-cyclodiphosphate + CMP; inhibited by Ethyl (2Z)-2-(3-bromo-4-hydroxybenzylidene)-7-methyl-3-oxo-5-(2-thienyl)-2,3-dihydro-5H-[1,3]thiazolo[3,2-a]pyrimidine-6-carboxylate
  2-Phospho-4-(cytidine 5'-diphospho)-2-C-methyl-D-erythritol => 2-C-Methyl-D-erythritol 2,4-cyclodiphosphate + CMP; inhibited by Benzyl (2Z)-2-(3,5-dibromo-4-hydroxybenzylidene)-7-methyl-3-oxo-5-(2-thienyl)-2,3-dihydro-5H-[1,3]thiazolo[3,2-a]pyrimidine-6-carboxylate
  2-Phospho-4-(cytidine 5'-diphospho)-2-C-methyl-D-erythritol => CMP + 2-C-Methyl-D-erythritol 2,4-cyclodiphosphate; inhibited by (2Z)-2-(3,5-Dibromo-4-hydroxybenzylidene)-7-methyl-3-oxo-5-(2-thienyl)-2,3-dihydro-5H-[1,3]thiazolo[3,2-a]pyrimidine-6-carboxylic acid
  2-Phospho-4-(cytidine 5'-diphospho)-2-C-methyl-D-erythritol => CMP + 2-C-Methyl-D-erythritol 2,4-cyclodiphosphate; inhibited by Ethyl-(2Z)-5-(1-benzofuran-2-yl)-2-(3,5-dibromo-4-hydroxybenzylidene)-7-methyl-3-oxo-2,3-dihydro-5H-[1,3]thiazolo[3,2-a]pyrimidine-6-carboxylate
  2-Phospho-4-(cytidine 5'-diphospho)-2-C-methyl-D-erythritol => CMP + 2-C-Methyl-D-erythritol 2,4-cyclodiphosphate; inhibited by (S)-Ethyl-(2Z)-5-(1-benzofuran-2-yl)-2-(3,5-dibromo-4-hydroxybenzylidene)-7-methyl-3-oxo-2,3-dihydro-5H-[1,3]thiazolo[3,2-a]pyrimidine-6-carboxylate
  2-Phospho-4-(cytidine 5'-diphospho)-2-C-methyl-D-erythritol => 2-C-Methyl-D-erythritol 2,4-cyclodiphosphate + CMP; inhibited by (R)-Ethyl-(2Z)-5-(1-benzofuran-2-yl)-2-(3,5-dibromo-4-hydroxybenzylidene)-7-methyl-3-oxo-2,3-dihydro-5H-[1,3]thiazolo[3,2-a]pyrimidine-6-carboxylate
  2-Phospho-4-(cytidine 5'-diphospho)-2-C-methyl-D-erythritol => 2-C-Methyl-D-erythritol 2,4-cyclodiphosphate + CMP; inhibited by Ethyl-(2Z)-5-(1-benzofuran-2-yl)-2-(3,5-dichloro-4-hydroxybenzylidene)-7-methyl-3-oxo-2,3-dihydro-5H-[1,3]thiazolo[3,2-a]pyrimidine-6-carboxylate
  2-Phospho-4-(cytidine 5'-diphospho)-2-C-methyl-D-erythritol => CMP + 2-C-Methyl-D-erythritol 2,4-cyclodiphosphate; inhibited by Ethyl-(2Z)-2-(3,5-dibromo-4-hydroxybenzylidene)-5-(4-methoxyphenyl)-7-methyl-3-oxo-2,3-dihydro-5H-[1,3]thiazolo[3,2-a]pyrimidine-6-carboxylate
  2-Phospho-4-(cytidine 5'-diphospho)-2-C-methyl-D-erythritol => 2-C-Methyl-D-erythritol 2,4-cyclodiphosphate + CMP; inhibited by (2Z)-2-(3,5-Dibromo-4-hydroxybenzylidene)-5,7-dimethyl-3-oxo-2,3-dihydro-5H-[1,3]thiazolo[3,2-a]pyrimidine-6-carboxylic acid
Plasmodium falciparum: 2-C-methyl-D-erythritol 2,4-cyclodiphosphate synthase (EC 4.6.1.12), IspF (P62369). Source: Thiazolopyrimidine inhibitors of 2-methylerythritol 2,4-cyclodiphosphate synthase (IspF) from Mycobacterium tuberculosis and Plasmodium falciparum (PMID 20480490).
  2-Phospho-4-(cytidine 5'-diphospho)-2-C-methyl-D-erythritol => 2-C-Methyl-D-erythritol 2,4-cyclodiphosphate + CMP; inhibited by Ethyl (2Z)-2-(3,5-dibromo-4-hydroxybenzylidene)-7-methyl-3-oxo-5-(2-thienyl)-2,3-dihydro-5H-[1,3]thiazolo[3,2-a]pyrimidine-6-carboxylate
  2-Phospho-4-(cytidine 5'-diphospho)-2-C-methyl-D-erythritol => 2-C-Methyl-D-erythritol 2,4-cyclodiphosphate + CMP; inhibited by Ethyl (2Z)-2-(3,5-difluoro-4-hydroxybenzylidene)-7-methyl-3-oxo-5-(2-thienyl)-2,3-dihydro-5H-[1,3]thiazolo[3,2-a]pyrimidine-6-carboxylate
  2-Phospho-4-(cytidine 5'-diphospho)-2-C-methyl-D-erythritol => CMP + 2-C-Methyl-D-erythritol 2,4-cyclodiphosphate; inhibited by Ethyl (2Z)-2-(3-bromo-4-hydroxybenzylidene)-7-methyl-3-oxo-5-(2-thienyl)-2,3-dihydro-5H-[1,3]thiazolo[3,2-a]pyrimidine-6-carboxylate
  2-Phospho-4-(cytidine 5'-diphospho)-2-C-methyl-D-erythritol => CMP + 2-C-Methyl-D-erythritol 2,4-cyclodiphosphate; inhibited by Benzyl (2Z)-2-(3,5-dibromo-4-hydroxybenzylidene)-7-methyl-3-oxo-5-(2-thienyl)-2,3-dihydro-5H-[1,3]thiazolo[3,2-a]pyrimidine-6-carboxylate
  2-Phospho-4-(cytidine 5'-diphospho)-2-C-methyl-D-erythritol => 2-C-Methyl-D-erythritol 2,4-cyclodiphosphate + CMP; inhibited by (2Z)-2-(3,5-Dibromo-4-hydroxybenzylidene)-7-methyl-3-oxo-5-(2-thienyl)-2,3-dihydro-5H-[1,3]thiazolo[3,2-a]pyrimidine-6-carboxylic acid
  2-Phospho-4-(cytidine 5'-diphospho)-2-C-methyl-D-erythritol => 2-C-Methyl-D-erythritol 2,4-cyclodiphosphate + CMP; inhibited by Ethyl-(2Z)-5-(1-benzofuran-2-yl)-2-(3,5-dibromo-4-hydroxybenzylidene)-7-methyl-3-oxo-2,3-dihydro-5H-[1,3]thiazolo[3,2-a]pyrimidine-6-carboxylate
  2-Phospho-4-(cytidine 5'-diphospho)-2-C-methyl-D-erythritol => 2-C-Methyl-D-erythritol 2,4-cyclodiphosphate + CMP; inhibited by (S)-Ethyl-(2Z)-5-(1-benzofuran-2-yl)-2-(3,5-dibromo-4-hydroxybenzylidene)-7-methyl-3-oxo-2,3-dihydro-5H-[1,3]thiazolo[3,2-a]pyrimidine-6-carboxylate
  2-Phospho-4-(cytidine 5'-diphospho)-2-C-methyl-D-erythritol => CMP + 2-C-Methyl-D-erythritol 2,4-cyclodiphosphate; inhibited by (R)-Ethyl-(2Z)-5-(1-benzofuran-2-yl)-2-(3,5-dibromo-4-hydroxybenzylidene)-7-methyl-3-oxo-2,3-dihydro-5H-[1,3]thiazolo[3,2-a]pyrimidine-6-carboxylate
  2-Phospho-4-(cytidine 5'-diphospho)-2-C-methyl-D-erythritol => CMP + 2-C-Methyl-D-erythritol 2,4-cyclodiphosphate; inhibited by Ethyl-(2Z)-5-(1-benzofuran-2-yl)-2-(3,5-dichloro-4-hydroxybenzylidene)-7-methyl-3-oxo-2,3-dihydro-5H-[1,3]thiazolo[3,2-a]pyrimidine-6-carboxylate
  2-Phospho-4-(cytidine 5'-diphospho)-2-C-methyl-D-erythritol => CMP + 2-C-Methyl-D-erythritol 2,4-cyclodiphosphate; inhibited by Ethyl-(2Z)-2-(3,5-dibromo-4-hydroxybenzylidene)-5-(4-methoxyphenyl)-7-methyl-3-oxo-2,3-dihydro-5H-[1,3]thiazolo[3,2-a]pyrimidine-6-carboxylate
  2-Phospho-4-(cytidine 5'-diphospho)-2-C-methyl-D-erythritol => CMP + 2-C-Methyl-D-erythritol 2,4-cyclodiphosphate; inhibited by (2Z)-2-(3,5-Dibromo-4-hydroxybenzylidene)-5,7-dimethyl-3-oxo-2,3-dihydro-5H-[1,3]thiazolo[3,2-a]pyrimidine-6-carboxylic acid